IgG4 - Ig lambda 1 immunoglobulin complex, constant regions
Organism: Homo sapiens
Complex Portal accession: CPX-6950
Also called: IgG antibody complex
Assembly: Heterotetramer

Membrane-bound or secreted glycoprotein produced by B lymphocytes. In the recognition phase of humoral immunity, the membrane-bound immunoglobulins serve as receptors which, upon binding of a specific antigen, trigger the clonal expansion and differentiation of B lymphocytes into immunoglobulin-secreting plasma cells. Secreted immunoglobulins (also known as antibodies) mediate the effector phase of humoral immunity, which results in the elimination of bound antigens. IgG occurs predominantly in secreted form and is responsible for longlasting humoral immunity.

Properties: Immunoglobulins consist of two heavy (H) and two light (L) chain subunits. All subunits both contain extracellular constant and variable domains; the variable domains are omitted from this entry as they are unique to each B cell. The antigen binding site is formed by three regions of sequence variability (the complementarity determining regions, or CDRs) of one heavy chain pairing with the three CDRs of its associated light chain. The variable domains are assembled by a process called V-(D)-J rearrangement and can then be subjected to somatic hypermutations which, after exposure to antigen and selection, allow affinity maturation for a particular antigen. Thus, each immunoglobulin has two antigen binding sites with remarkable affinity for a specific antigen.

Gene Ontology: plasma membrane (GO:0005886); adaptive immune response (GO:0002250); antigen binding (GO:0003823); immunoglobulin receptor binding (GO:0034987); IgG immunoglobulin complex (GO:0071735); B cell receptor signaling pathway (GO:0050853); extracellular space (GO:0005615)

Components:
IGHG4 (Immunoglobulin heavy constant gamma 4, UniProt P01861), 2 copies
IGLC1 (Immunoglobulin lambda constant 1, UniProt P0CG04), 2 copies

Reactome: R-HSA-182629
Evidence: biological system reconstruction evidence based on inference from background scientific knowledge used in manual assertion (ECO:0005547)
References: PMID 20176268